# Brain tumors
Organism: Homo sapiens
Source: UniProt tissue, tissue

Members (10):
- BCAS3, DSE, HES5, KCNQ2, NTN1, PRDM2, ROMO1, SLITRK6, TMEFF1, TNN